SAH_riboswitch regulon
Mycobacterium marinum M, RegPrecise 3

Biological process: Methionine metabolism
Effector: S-adenosylhomocysteine
Regulator family: RF01057
Regulog: SAH_riboswitch - Mycobacteriaceae
Regulator type: RNA regulatory element
Size: 1 genes in 1 operons
Method: comparative genomics reconstruction; positions are relative to the first gene's start codon

Regulated operons:
- metH. Element: GGGTCGAGAGGCGTT... at -95 (score 20.5). Genes: metH (MMAR_4825): 5-methyltetrahydrofolate--homocysteine methyltransferase, MetH.
